A lipid-related gene of Homo sapiens (LIPID MAPS Proteome Database).

Summary: This gene encodes the large subunit of 3-methylcrotonyl-CoA carboxylase. This enzyme functions as a heterodimer and catalyzes the carboxylation of 3-methylcrotonyl-CoA to form 3-methylglutaconyl-CoA. Mutations in this gene are associated with 3-Methylcrotonylglycinuria, an autosomal recessive disorder of leucine catabolism. [provided by RefSeq, Jul 2008]
BioCyc pathways: leucine degradation I
Reactome pathways: Biotin transport and metabolism; Branched-chain amino acid catabolism
GO function: ATP binding (IEA); biotin carboxylase activity (IEA); metal ion binding (IEA)
Domains: ATP-grasp fold; ATP-grasp fold, subdomain 1; ATP-grasp fold, subdomain 2; Biotin carboxylase, C-terminal; Biotin carboxylation domain; Biotin-binding site; Biotin/lipoyl attachment; Carbamoyl-phosphate synthetase large subunit-like, ATP-binding domain; Rudiment single hybrid motif; Single hybrid motif

This is MCCC1, methylcrotonoyl-CoA carboxylase 1 (alpha) (Homo sapiens).